Relations of Homo sapiens SLC36A1 in Recon X, through Pathway Commons
These relations were computed from reaction records, so a cited paper may support only one of the underlying steps.

SLC36A1 catalyses a step that follows the step catalysed by ABCA1 [PMID 11390972, 11959859, 14770309, 14770310]; ALDH1A3 [PMID 6884990, 11390972, 11959859, 12810727]; ALDH3A1 [PMID 6884990, 11390972, 11959859, 12810727]; ALDH3B1 [PMID 6884990, 11390972, 11959859, 12810727]; ALDH3B2 [PMID 6884990, 11390972, 11959859, 12810727]; ALDH9A1 [PMID 8786138, 11390972, 11959859]; ANPEP [PMID 6126478, 11390972, 11959859, 12675513]; BAAT [PMID 11390972, 11959859, 11980911]; CAD [PMID 6469715, 10347152, 11390972, 11959859]; CLTRN [PMID 11390972, 11959859, 15632147, 18195088, 18400692, 19657969]; CNDP1 [PMID 4919261, 6993048, 11390972, 11959859, 12473676, 20178671]; CNDP2 [PMID 964683, 4074331, 4919261, 6993048, 11390972, 11959859 and 2 more]; DPEP1 [PMID 964683, 4074331, 11390972, 11959859]; ENPP1 [PMID 3741411, 6884990, 10884298, 11390972, 11959859, 12239217 and 2 more]; GAD1 [PMID 1924293, 8088791, 11390972, 11959859]; GAD2 [PMID 1924293, 8088791, 11390972, 11959859]; GATM [PMID 8547310, 11390972, 11959859]; GGCT [PMID 2570694, 11390972, 11959859]; GPT [PMID 11390972, 11863375, 11959859]; GPT2 [PMID 11390972, 11863375, 11959859]; HACD1 [PMID 8602861, 8661012, 10395894, 10721716, 11390972, 11959859 and 1 more]; HACD2 [PMID 8602861, 8661012, 10395894, 10721716, 11390972, 11959859 and 1 more]; KYNU [PMID 9180257, 11390972, 11959859]; LAP3 [PMID 6126478, 11390972, 11959859, 12675513]; NME1 [PMID 1296212, 3003500, 4762917, 4797019, 4822504, 5059882 and 3 more].
SLC36A1 catalyses a step that follows the step catalysed by NME1-NME2 [PMID 1296212, 3003500, 4762917, 4797019, 4822504, 5059882 and 3 more]; NME2 [PMID 1296212, 3003500, 4762917, 4797019, 4822504, 5059882 and 3 more]; NME3 [PMID 1296212, 3003500, 4762917, 4797019, 4822504, 5059882 and 3 more]; NME4 [PMID 1296212, 3003500, 4762917, 4797019, 4822504, 5059882 and 3 more]; NME5 [PMID 1296212, 3003500, 4762917, 4797019, 4822504, 5059882 and 3 more]; NME6 [PMID 1296212, 3003500, 4762917, 4797019, 4822504, 5059882 and 3 more]; NME7 [PMID 1296212, 3003500, 4762917, 4797019, 4822504, 5059882 and 3 more]; NUDT12 [PMID 3741411, 6884990, 10884298, 11390972, 11959859, 12239217 and 2 more]; PEPD [PMID 2317925, 11390972, 11959859, 14580160, 15552267, 18340504]; PKLR [PMID 1296212, 3003500, 4762917, 4797019, 4822504, 5059882 and 3 more]; PKM [PMID 1296212, 3003500, 4762917, 4797019, 4822504, 5059882 and 3 more]; PLPBP [PMID 11390972, 11959859]; SHMT1 [PMID 627563, 8505317, 8611185, 9038835, 11390972, 11959859]; SLC1A4 [PMID 11390972, 11824937, 11959859, 14502423, 14530974]; SLC1A5 [PMID 11390972, 11959859, 14530974]; SLC38A1 [PMID 1348489, 7534987, 8954799, 10747860, 10891391, 10930503 and 9 more]; SLC38A2 [PMID 1348489, 7534987, 8954799, 10747860, 10891391, 10930503 and 9 more]; SLC38A3 [PMID 10823827, 11390972, 11959859, 12845534]; SLC38A4 [PMID 1348489, 7534987, 8954799, 10747860, 10891391, 10930503 and 9 more]; SLC38A5 [PMID 10823827, 11390972, 11959859, 12845534, 18195088]; SLC3A1 [PMID 10958334, 11390972, 11546643, 11959859, 18195088, 19184091]; SLC3A2 [PMID 10734121, 10863037, 11390972, 11546643, 11959859, 14770310 and 1 more]; SLC6A1 [PMID 11390972, 11959859, 12719981]; SLC6A11 [PMID 11390972, 11959859, 12719981]; SLC6A12 [PMID 11390972, 11959859, 12719981].
SLC36A1 catalyses a step that follows the step catalysed by SLC6A13 [PMID 11390972, 11959859, 12719981]; SLC6A14 [PMID 1348489, 7534987, 8954799, 10747860, 10891391, 10930503 and 10 more]; SLC6A20 [PMID 11390972, 11959859, 15632147, 18195088, 18400692, 19657969]; SLC6A5 [PMID 11390972, 11959859, 12719981]; SLC6A6 [PMID 12719981, 15345686, 17123464, 18195088, 18400692, 19074966]; SLC6A7 [PMID 11390972, 11959859, 12719981]; SLC7A1 [PMID 1348489, 7534987, 8954799, 10747860, 10891391, 10930503 and 9 more]; SLC7A10 [PMID 10734121, 10863037, 11390972, 11959859, 14770310]; SLC7A2 [PMID 1348489, 7534987, 8954799, 10747860, 10891391, 10930503 and 9 more]; SLC7A3 [PMID 1348489, 7534987, 8954799, 10747860, 10891391, 10930503 and 9 more]; SLC7A5 [PMID 11390972, 11959859, 14770309, 14770310]; SLC7A6 [PMID 11390972, 11546643, 11959859, 14770309, 14770310, 18195088]; SLC7A7 [PMID 11390972, 11546643, 11959859, 18195088]; SLC7A8 [PMID 10734121, 10863037, 11390972, 11959859, 14770310]; SLC7A9 [PMID 10958334, 11390972, 11546643, 11959859, 18195088, 19184091]; TPP1 [PMID 3293467, 4778946, 6746633, 7171621, 11390972, 11959859].
SLC36A1 catalyses a step that precedes the step catalysed by ABCA1 [PMID 11390972, 11959859, 14770309, 14770310]; ACP2 [PMID 3741411, 6884990, 10884298, 12239217, 12543708, 15026425 and 5 more]; ACP3 [PMID 3741411, 6884990, 10884298, 12239217, 12543708, 15026425 and 5 more]; ACP5 [PMID 3741411, 6884990, 10884298, 12239217, 12543708, 15026425 and 5 more]; ACP6 [PMID 3741411, 6884990, 10884298, 12239217, 12543708, 15026425 and 5 more]; ALDH1A3 [PMID 6884990, 11390972, 11959859, 12810727]; ALDH3A1 [PMID 6884990, 11390972, 11959859, 12810727]; ALDH3B1 [PMID 6884990, 11390972, 11959859, 12810727]; ALDH3B2 [PMID 6884990, 11390972, 11959859, 12810727]; ALPG [PMID 3741411, 6884990, 10884298, 12239217, 12543708, 15026425 and 5 more]; ALPI [PMID 3741411, 6884990, 10884298, 12239217, 12543708, 15026425 and 5 more]; ALPL [PMID 3741411, 6884990, 10884298, 12239217, 12543708, 15026425 and 5 more]; ALPP [PMID 3741411, 6884990, 10884298, 12239217, 12543708, 15026425 and 5 more]; BAAT [PMID 10884298, 11390972, 11959859, 11980911, 12809675, 15345686 and 4 more]; CLTRN [PMID 11390972, 11959859, 15632147, 18195088, 18400692, 19657969]; CNDP1 [PMID 4919261, 6993048, 11390972, 11959859, 12473676, 20178671]; CNDP2 [PMID 964683, 4074331, 4919261, 6993048, 11390972, 11959859 and 2 more]; DPEP1 [PMID 964683, 4074331, 11390972, 11959859]; ENPP1 [PMID 3741411, 6884990, 10884298, 11390972, 11959859, 12239217 and 2 more]; FAM227B [PMID 448355, 487087, 15345686, 17123464, 18195088, 18400692]; GALK1 [PMID 448355, 487087, 15345686, 17123464, 18195088, 18400692]; GATM [PMID 3800397, 8547310, 11390972, 11959859, 12809675]; GGT1 [PMID 11390972, 11959859, 15469854]; GNMT [PMID 10843803, 11390972, 11810299, 11959859, 12809675]; GPT [PMID 1931970, 11390972, 11863375, 11959859, 12809675].
SLC36A1 catalyses a step that precedes the step catalysed by GPT2 [PMID 11390972, 11863375, 11959859, 12809675]; GSS [PMID 447639, 7646467, 11390972, 11959859, 12809675]; NUDT12 [PMID 3741411, 6884990, 10884298, 11390972, 11959859, 12239217 and 2 more]; PEPD [PMID 2317925, 11390972, 11959859, 14580160, 15552267, 18340504]; PLPBP [PMID 11390972, 11959859]; PRODH2 [PMID 10192398, 11390972, 11458019, 11959859]; SHMT1 [PMID 8505317, 8611185, 9038835, 11390972, 11959859, 12809675]; SLC1A4 [PMID 11390972, 11824937, 11959859, 14502423, 14530974]; SLC1A5 [PMID 11390972, 11959859, 14530974]; SLC32A1 [PMID 11390972, 11959859, 12750892, 12809675, 15383652]; SLC38A1 [PMID 1348489, 7534987, 8954799, 10747860, 10891391, 10930503 and 9 more]; SLC38A2 [PMID 1348489, 7534987, 8954799, 10747860, 10891391, 10930503 and 9 more]; SLC38A3 [PMID 10823827, 11390972, 11959859, 12845534]; SLC38A4 [PMID 1348489, 7534987, 8954799, 10747860, 10891391, 10930503 and 9 more]; SLC38A5 [PMID 10823827, 11390972, 11959859, 12845534, 18195088]; SLC3A1 [PMID 10958334, 11390972, 11546643, 11959859, 18195088, 19184091]; SLC3A2 [PMID 10734121, 10863037, 11390972, 11546643, 11959859, 14770310 and 1 more]; SLC6A1 [PMID 11390972, 11959859, 12719981]; SLC6A11 [PMID 11390972, 11959859, 12719981]; SLC6A12 [PMID 11390972, 11959859, 12719981]; SLC6A13 [PMID 11390972, 11959859, 12719981]; SLC6A14 [PMID 1348489, 7534987, 8954799, 10747860, 10891391, 10930503 and 10 more]; SLC6A20 [PMID 11390972, 11959859, 15632147, 18195088, 18400692, 19657969]; SLC6A5 [PMID 11390972, 11959859, 12719981]; SLC6A6 [PMID 8010975, 12719981, 15345686, 17123464, 18195088, 18400692 and 1 more].
SLC36A1 catalyses a step that precedes the step catalysed by SLC6A7 [PMID 11390972, 11959859, 12719981]; SLC7A1 [PMID 1348489, 7534987, 8954799, 10747860, 10891391, 10930503 and 9 more]; SLC7A10 [PMID 10734121, 10863037, 11390972, 11959859, 14770310]; SLC7A2 [PMID 1348489, 7534987, 8954799, 10747860, 10891391, 10930503 and 9 more]; SLC7A3 [PMID 1348489, 7534987, 8954799, 10747860, 10891391, 10930503 and 9 more]; SLC7A5 [PMID 11390972, 11959859, 14770309, 14770310]; SLC7A6 [PMID 11390972, 11546643, 11959859, 14770309, 14770310, 18195088]; SLC7A7 [PMID 11390972, 11546643, 11959859, 18195088]; SLC7A8 [PMID 10734121, 10863037, 11390972, 11959859, 14770310]; SLC7A9 [PMID 10958334, 11390972, 11546643, 11959859, 18195088, 19184091]; TPP1 [PMID 3293467, 4778946, 6746633, 7171621, 11390972, 11959859].
SLC36A1 controls transport of the chemical 4-Aminobutanoate [PMID 11390972, 11959859]; D-alanine [PMID 11390972, 11959859]; D-proline [PMID 11390972, 11959859]; L-alanine [PMID 11390972, 11959859]; L-proline [PMID 11390972, 11959859]; beta-alanine [PMID 15345686, 17123464, 18195088, 18400692]; glycine [PMID 11390972, 11959859]; taurine [PMID 15345686, 17123464, 18195088, 18400692, 19074966].